Some hormone, cytokine and chemokine levels that change across lifespan vary by cognitive status in male Fischer 344 rats
Some hormone, cytokine and chemokine levels that change across lifespan vary by cognitive status in male Fischer 344 rats. Rachel. B. Scheinert, et al. Brain Behav Immun. ;49:216-232. PMC4567443, Figure 1

Spearman rank correlations between cytokines significantly modified by age (see ; p-values < 0.0001 according to a Bonferroni-Holm correction) were plotted to reveal signaling networks. Pro-inflammatory (pink), anti-inflammatory (blue), and recruitment/trafficking (gray) chemokine and cytokines, growth factors (yellow) and hormones (purple) are shown. Green lines link positively correlated and red lines link negatively correlated analyte concentrations. Note that many analyte pairs are repeated frequently and a few cross-compartment (serum-hippocampus, serum-cortex and hippocampus-cortex) networks emerge.

Text mining of the figure suggests these Homo sapiens genes: IL12B, IL4, CCL2, IFNA1, IL1B, IL5, IL10, IL13, CCL11, CCL5, IL12A, IL18, CXCL10, RPL18, IL16, IL6, IL17A
